MNXR167386: reaction in the MetaNetX namespace

Reaction: hexadecanoyl-CoA + 1-O-octadecyl-sn-glycero-3-phosphocholine = 1-O-octadecyl-2-hexadecanoyl-sn-glycero-3-phosphocholine + CoA
Mass and charge balanced.

The same reaction in each source database:
- Rhea 37839: 1-O-octadecyl-sn-glycero-3-phosphocholine + hexadecanoyl-CoA = 1-O-octadecyl-2-hexadecanoyl-sn-glycero-3-phosphocholine + CoA
